lipoprotein posttranslational modification

Organisms with evidence: Escherichia coli str. K-12 substr. MG1655
Source: MetaCyc

Identifier: PWY-7884
Synonyms: lipoprotein lipoylation; Lol pathway
Pathway class: Protein Modification
Expected taxonomic range: Bacteria

Reaction steps:
1. a [prolipoprotein]-L-cysteine => a [prolipoprotein]-L-cysteine [out] (RXN-22554)
   no enzyme is linked to this step in the database
2. a [prolipoprotein]-L-cysteine + an L-1-phosphatidyl-sn-glycerol => a [prolipoprotein]-S-1,2-diacyl-sn-glyceryl-L-cysteine + sn-glycerol 1-phosphate + H+ (EC 2.5.1.145; RXN0-20)
   enzyme: phosphatidylglycerol—prolipoprotein diacylglyceryl transferase [Escherichia coli], encoded by lgt (b2828); located in inner membrane (sensu Gram-negative Bacteria)
3. a [prolipoprotein]-S-1,2-diacyl-sn-glyceryl-L-cysteine + H2O => an (S-diacyl-sn-glyceryl)-L-cysteinyl-[apolipoprotein] + a lipoprotein signal peptide (EC 3.4.23.36; RXN-17362)
   enzyme: prolipoprotein signal peptidase [Escherichia coli], encoded by lspA (b0027); inhibited by globomycin (noncompetitive); located in inner membrane (sensu Gram-negative Bacteria)
4. an (S-diacyl-sn-glyceryl)-L-cysteinyl-[apolipoprotein] + a phosphoglyceride => an N-acyl-(S-diacyl-sn-glyceryl)-L-cysteinyl-[lipoprotein] + a 1-lyso-phospholipid + H+ (EC 2.3.1.269; RXN-17363)
   enzyme: apolipoprotein N-acyltransferase [Escherichia coli], encoded by lnt (b0657); located in periplasm (sensu Gram-negative Bacteria), inner membrane (sensu Gram-negative Bacteria)
5. an N-acyl-(S-diacyl-sn-glyceryl)-L-cysteinyl-[lipoprotein] [out] + a LolA lipoprotein chaperone [out] + ATP + H2O => a LolA-lipoprotein complex [out] + ADP + phosphate + H+ (RXN-22427)
   enzyme: release of prolipoprotein, gene not recorded
6. a LolA-lipoprotein complex => an N-acyl-(S-diacyl-sn-glyceryl)-L-cysteinyl-[lipoprotein] [out] + a LolA lipoprotein chaperone (RXN-22553)
   enzyme: lipoprotein chaperone LolB, gene not recorded
7. a lipoprotein signal peptide + H2O => 2 peptide (EC 3.4.21.-; RXN0-3201)
   enzyme: lipoprotein signal peptide peptidase [Escherichia coli], encoded by rseP (b0176); located in inner membrane (sensu Gram-negative Bacteria)
   enzyme: signal peptide peptidase [Escherichia coli], encoded by sppA (b1766); located in inner membrane (sensu Gram-negative Bacteria)
   follows step 3

Genes (5): lgt, lspA, lnt, rseP, sppA
